Relations between molecules in a Homo sapiens pathway from NCI Pathway Interaction Database.
Pathway Commons derived these pairs by rule from the database's reactions. Any PMIDs belong to those reactions, and may not test the pair.

- 17beta-estradiol affects ABCA3 [PMID 14699072, 15345050, 20404318, 30165855, 31614463]; AP1B1, NDUFV3, PRDM15, SFI1 [PMID 16009131]; APBB1, MPG, NEDD8, PDIA2, POU4F1, POU4F2, UBA3, UBE2M; ATP5PF [PMID 16009131, 23019147]; AXIN2 [PMID 15304487, 20660070, 22574217, 24758408]; BRCA1 [PMID 12473173, 16061635, 16417649, 16489025, 17266178, 20206645 and 8 more]; C3 [PMID 10960470, 11086226, 12370124, 12466272, 15289156, 15456929 and 15 more]; CALCOCO1 [PMID 23019147, 31614463]; CCND1 [PMID 8927716, 9049186, 9094091, 9705214, 11861973, 11896290 and 69 more]; CD82 [PMID 17130235, 21685244, 30165855]; CEBPB [PMID 15289156, 17395694, 18359623, 22217510, 23373633, 25210133 and 1 more]; COL18A1 [PMID 16009131, 20404318]; CTSD [PMID 2278856, 7498097, 7909315, 8207012, 8384872, 8385571 and 43 more]; DDX17 [PMID 21795739, 32145629]; DDX54 [PMID 23019147]; DSCAM [PMID 16009131, 30165855]; EBAG9 [PMID 12576474, 15808510, 17266178, 27026707, 31646340]; EP300 [PMID 16489025, 23665804, 24771768, 25088689, 25725483, 27182052 and 3 more]; ESR1 [PMID 8829249, 9048584, 9439733, 9783916, 9846162, 9860891 and 381 more]; ESR2 [PMID 9860891, 10964929, 11335189, 11509743, 11583108, 11875334 and 133 more]; GREB1 [PMID 14699072, 15345050, 15849065, 15986123, 16474171, 17121429 and 39 more]; HSF2 [PMID 17395694]; JUN [PMID 2118345, 7497467, 11285193, 11473722, 11506814, 14710592 and 17 more]; KLRC3 [PMID 17395694, 17404688, 30165855]; LCOR [PMID 23019147, 23665804, 29389661, 31614463, 32088792]; MED1 [PMID 15650019, 29389661, 31646340, 32088792]; MYC [PMID 2118345, 8390853, 11896290, 15072547, 15319301, 15528270 and 37 more]; NCOA1 [PMID 10964929, 15236964, 15650019, 16489025, 16819505, 17135255 and 18 more]; NCOA2 [PMID 10964929, 15084758, 16739346, 17395694, 17872375, 19838210 and 9 more]; NCOA3 [PMID 16474171, 16739346, 17157789, 17395694, 17872375, 17910454 and 15 more].
- 17beta-estradiol affects NCOA7 [PMID 19167446, 30165855]; NR0B1 [PMID 21632026, 29389661, 30165855, 31646340, 32088792, 32622090]; NRIP1 [PMID 14699072, 15345050, 15598610, 15757668, 16009131, 16029874 and 12 more]; PCNA [PMID 15072547, 15591033, 15845746, 16474171, 16557470, 16985261 and 13 more]; PGR [PMID 2079700, 7414049, 7498097, 8207012, 8504731, 8812239 and 140 more]; PHB2 [PMID 18997820, 31646340]; PRL [PMID 1534540, 3141044, 3780563, 7306549, 7506205, 7585526 and 28 more]; SOD1 [PMID 11756571, 12093828, 16009131]; SRA1 [PMID 34499926]; TFF1 [PMID 8168101, 8968093, 9166778, 9391166, 10064545, 10073575 and 116 more]; XBP1 [PMID 14605097, 16009131, 20068169, 25321415, 25721606, 31614463 and 1 more].
- APBB1 controls expression of CD82 [PMID 17130235].
- CALCOCO1 controls expression of TFF1 [PMID 14690606].
- Each of CEBPB, HSF2, JUN controls expression of KLRC3 [PMID 17395694].
- CHUK controls expression of CCND1, EBAG9, MYC [PMID 15808510].
- Each of DDX17, NCOA7 controls expression of TFF1 [PMID 11250900, 11971969].
- DDX54 controls expression of C3, TFF1 [PMID 12466272].
- ESR1 controls expression of ABCA3 [PMID 15345050]; AP1B1, ATP5PF, COL18A1, DSCAM, NDUFV3, PRDM15, SFI1, SOD1, XBP1 [PMID 16009131]; AXIN2 [PMID 15304487]; C3 [PMID 10960470, 12466272, 15941852]; CCND1 [PMID 7559524, 10201372, 10318916, 10500157, 11243864, 11410592 and 16 more]; CD82 [PMID 17130235]; CTSD [PMID 12576474, 19369417, 23219593]; EBAG9 [PMID 10873660, 12576474, 15808510, 20570965, 21573489, 24885040 and 3 more]; GREB1 [PMID 15345050, 18310284, 22558281, 23384675, 33405908, 33769548]; KLRC3 [PMID 14699072, 17395694]; MYC [PMID 1630819, 3045126, 3677090, 9671459, 9727977, 12150994 and 22 more]; NRIP1 [PMID 15345050, 16009131]; PGR [PMID 15019994, 16912174, 20302909, 23384675, 33769548, 35588983]; PRL [PMID 20332105]; TFF1 [PMID 10073575, 11250900, 11971969, 12466272, 14631847, 14675539 and 16 more].
- MPG controls expression of TFF1 [PMID 14761960].
- NCOA1 controls expression of PRL [PMID 20332105]; TFF1 [PMID 14631847, 14675539, 14761960, 16009131, 16087863, 22056668 and 2 more].
- NCOA2 controls expression of TFF1 [PMID 11250900, 11971969, 14690606].
- NCOA3 controls expression of CCND1, EBAG9 [PMID 15808510]; DSCAM, SOD1, XBP1 [PMID 16009131]; MYC [PMID 1630819, 3045126, 3677090, 9671459, 9727977, 12150994 and 18 more]; NRIP1 [PMID 15345050, 16009131].
- PCNA controls expression of TFF1 [PMID 17636311].
- PDIA2 controls expression of TFF1 [PMID 16690750].
- PHB2 controls expression of C3 [PMID 10960470].
- SMAD4 controls expression of EBAG9 [PMID 12576474].
- TRIM59 controls expression of C3 [PMID 15941852].
- Found in complexes with one another: DDX17, ESR1, NCOA2, SRA1 [PMID 11265755, 12630920, 14681455, 26733313].
- Found in complexes with one another: CEBPB, ESR1, HSF2, JUN [PMID 11477071, 18852215].
- Found in complexes with one another: ESR1, HDAC1, LMO4, MTA1 [PMID 9804427, 12198550, 12493763, 12527756, 14681455, 16428440 and 6 more].
- Found in complexes with one another: EP300, ESR1, NCOA1 [PMID 8876171, 11867769].
- Found in complexes with one another: ESR1, NEDD8, UBA3, UBE2M.
- Found in complexes with one another: CALCOCO1, ESR1, NCOA2.
- Found in complexes with one another: ESR1, MPG, NCOA1.
- Found in complexes with one another: ANP32A, ESR1.
- Found in complexes with one another: APBB1, ESR1.
- Found in complexes with one another: BRCA1, ESR1.
- Found in complexes with one another: DDX54, ESR1.
- Found in complexes with one another: ESR1, ESR2.
- Found in complexes with one another: ESR1, HDAC4.
- Found in complexes with one another: ESR1, LCOR.
- Found in complexes with one another: ESR1, MED1 [PMID 11867769, 11931763].
- Found in complexes with one another: ESR1, NCOA3 [PMID 15808510, 16331275].
- Found in complexes with one another: ESR1, NCOA7.
- Found in complexes with one another: ESR1, NCOR1.
- Found in complexes with one another: ESR1, NCOR2.
- Found in complexes with one another: ESR1, NR0B1.
- Found in complexes with one another: ESR1, NR0B2.
- Found in complexes with one another: ESR1, PCNA.
- Found in complexes with one another: ESR1, PDIA2.
- Found in complexes with one another: ESR1, PHB2.
- Found in complexes with one another: ESR1, POU4F1.
- Found in complexes with one another: ESR1, POU4F2.
- Found in complexes with one another: ESR1, SAFB.
- Found in complexes with one another: ESR1, SET.
- Found in complexes with one another: ESR1, SMAD4.
- Found in complexes with one another: ESR1, STAT5A.
- Found in complexes with one another: ESR1, TRIM59.

Genes (65): ABCA3, ANP32A, AP1B1, APBB1, ATP5PF, AXIN2, BRCA1, C3, CALCOCO1, CCND1, CD82, CEBPB, CHUK, COL18A1, CTSD, DDX17, DDX54, DSCAM, EBAG9, EP300, ESR1, ESR2, GREB1, HDAC1, HDAC4, HSF2, JUN, KLRC3, LCOR, LMO4, MED1, MPG, MTA1, MYC, NCOA1, NCOA2, NCOA3, NCOA7, NCOR1, NCOR2, NDUFV3, NEDD8, NR0B1, NR0B2, NRIP1, PCNA, PDIA2, PGR, PHB2, POU4F1, POU4F2, PRDM15, PRL, SAFB, SET, SFI1, SMAD4, SOD1, SRA1, STAT5A, TFF1, TRIM59, UBA3, UBE2M, XBP1
Small molecules (1): 17beta-estradiol

Pathway: Validated nuclear estrogen receptor alpha network